Compound: Saucernetin
KEGG compound C10879

Properties
  Formula: C22H28O5
  Exact mass: 372.1937
  Mol weight: 372.45

Classification
  Phytochemical compounds > Phenylpropanoids > Lignans > Lignans

Cross-references
  CAS: 83377-13-3
  PubChem: 13062
  ChEBI: 9041
  KNApSAcK: C00002623
  J-GLOBAL: J2.334.094A
